Voriconazole Drug Metabolism Action Pathway (PW144699)

Organism: Homo sapiens
Category: Drug Action

Compounds and other labels in the diagram:
Voriconazole